STX11: innate immunity interactions
Curated in InnateDB. Organism: Homo sapiens.

AES interacts with STX11 (physical association). two hybrid, PMID 25416956
BYSL interacts with STX11 (physical association). two hybrid, PMID 25416956
Complex of 4 interactors (physical association). anti bait coimmunoprecipitation, blood platelet, PMID 25244094
Complex of 5 interactors (physical association). anti bait coimmunoprecipitation, blood platelet, PMID 25244094